A KEGG ortholog group

Pathways
  MAPK signaling pathway (map04010)
  PI3K-Akt signaling pathway (map04151)
  map04900 (map04900)
  Aldosterone synthesis and secretion (map04925)
  Cortisol synthesis and secretion (map04927)
  Cushing syndrome (map04934)

Functional classification
  KEGG Orthology (KO) > Brite Hierarchies > Protein families: genetic information processing > Transcription factors
  KEGG Orthology (KO) > Brite Hierarchies > Protein families: signaling and cellular processes > Nuclear receptors
  Transcription factors > Eukaryotic type > Zinc finger > Cys4 nerve growth factor IB-like
  Nuclear receptors > 4. Nerve growth factor IB like > 4A. Nerve growth factor IB like receptor

This ortholog is nuclear receptor subfamily 4 group A member 1.
KEGG ortholog K04465
Symbol: NR4A1, HMR

Genes in model organisms
  Homo sapiens (human): NR4A1
  Mus musculus (house mouse): Nr4a1
  Rattus norvegicus (rat): Nr4a1
  Danio rerio (zebrafish): nr4a1

References
  Ranhotra HS. The NR4A orphan nuclear receptors: mediators in metabolism and diseases. J Recept Signal Transduct Res 35:184-8 (2015) doi:10.3109/10799893.2014.948555
  Nakai A et al. A human early response gene homologous to murine nur77 and rat NGFI-B, and related to the nuclear receptor superfamily. Mol Endocrinol 4:1438-43 (1990) PMID:2283997
